Regulator: LFNG
Type: protein
Organism: Homo sapiens
Identifier: Q8NES3
Protein name: Beta-1,3-N-acetylglucosaminyltransferase lunatic fringe

Targets:
- LFNG up-regulates DLL1 by binding. PMID 11346656
- LFNG up-regulates DLL3 by binding. PMID 10934472
- LFNG up-regulates NOTCH1 by binding. PMID 12486116
- LFNG up-regulates NOTCH2 by binding. PMID 11346656
- LFNG down-regulates JAG1 by binding. PMID 15574878
- LFNG down-regulates NOTCH2 by binding. PMID 11346656
- LFNG up-regulates NOTCH1 by glycosylation. PMID 12486116